SEC14L2 (Homo sapiens): relations recorded in PhosphoSitePlus

SEC14L2 has its phosphorylation controlled by PRKACA [PMID 15680919].